Ttc21b (MGI:MGI:1920918)
Organism: Mus musculus
Type: Gene Ontology causal activity model

Annotated activities:
- Ttc21b has chromatin binding [PMID 22079090]
- Ttc21b acts causally upstream of or within positive regulation of canonical Wnt signaling pathway (input Sp5) [PMID 27482817]
- Ttc21b acts causally upstream of or within regulation of transcription by RNA polymerase II [GO_REF:0000008]
- Ttc21b acts causally upstream of or within cerebellum development [PMID 29615573]
- Ttc21b acts causally upstream of or within Bergmann glial cell differentiation (occurs in cerebellum posterior lobe) [PMID 29615573]
- Ttc21b acts causally upstream of or within protein localization to non-motile cilium (occurs in arcuate nucleus; input Adcy3) [PMID 27482817]
- Ttc21b acts causally upstream of or within forebrain development (occurs in surface ectodermal cell; occurs in surface ectoderm) [PMID 28291836]
- Ttc21b acts causally upstream of or within positive regulation of gene expression (occurs in arcuate nucleus; input Pomc) [PMID 27482817]
- Ttc21b acts causally upstream of or within positive regulation of canonical Wnt signaling pathway (input Neurod1) [PMID 27482817]
- Ttc21b acts causally upstream of or within regulation of smoothened signaling pathway (occurs in future brain) [PMID 19732765]
- Ttc21b acts causally upstream of or within intraciliary retrograde transport [GO_REF:0000008]
- Ttc21b acts causally upstream of or within smoothened signaling pathway (occurs in embryo) [PMID 18327258]
- Ttc21b acts causally upstream of or within intraciliary retrograde transport (occurs in future midbrain) [PMID 19732765]
- Ttc21b acts causally upstream of or within intraciliary retrograde transport (occurs in arcuate nucleus) [PMID 27482817]
- Ttc21b acts causally upstream of or within ventricular system development (occurs in brain ventricle) [PMID 19732765]
- Ttc21b acts causally upstream of or within cerebellar Purkinje cell differentiation [PMID 29615573]
- Ttc21b acts causally upstream of or within forebrain dorsal/ventral pattern formation (occurs in forebrain) [PMID 19732765]
- Ttc21b acts causally upstream of or within negative regulation of eating behavior [PMID 27482817]
- Ttc21b acts causally upstream of or within smoothened signaling pathway (occurs in Bergmann glial cell) [PMID 29615573]
- Ttc21b acts causally upstream of or within forebrain development (occurs in neural crest cell; occurs in neural crest) [PMID 28291836]
- Ttc21b acts causally upstream of or within intraciliary retrograde transport (occurs in kidney collecting duct cell) [PMID 18327258]
Other statements:
- Ttc21b (part of intraciliary transport particle A (part of fibroblast)) [PMID 20889716]